Pathway: hyaluronan biosynthesis
Organism: Bos taurus (Bovine)

Class: Glycan biosynthesis

Member: Hyaluronan synthase 2, gene HAS2, UniProt O97711, EC 2.4.1.212
  [hyaluronan](n) + UDP-N-acetyl-alpha-D-glucosamine => N-acetyl-beta-D-glucosaminyl-(1->4)-[hyaluronan](n) + UDP + H(+) [RHEA:20465]
  N-acetyl-beta-D-glucosaminyl-(1->4)-[hyaluronan](n) + UDP-alpha-D-glucuronate => [hyaluronan](n+1) + UDP + H(+) [RHEA:12528]
  Cofactors: Mg(2+)
  Location: Cell membrane; Multi-pass membrane protein. Endoplasmic reticulum membrane; Multi-pass membrane protein. Vesicle. Golgi apparatus membrane; Multi-pass membrane protein. Lysosome
  Evidence for the pathway: by similarity
